EC 3.1.4.12: sphingomyelin phosphodiesterase (BRENDA) (part 12 of 12)

Protein in Glossina morsitans morsitans: D3TNH1, I2CMF9, I2CMG0, I2CMG1 (D3TNH1: aSMase1; gene asmase1; I2CMF9: aSMase2; gene asmase2; I2CMG0: aSMase3; gene asmase3; I2CMG1: aSMase4; gene asmase4) [Benoit 2012]
Function in Glossina morsitans morsitans: physiological function (critical role(s) of sphingomyelinase and ceramidase during pregnancy and lactation and their downstream effects on adult progeny fitness. The mother provides her offspring with nutrients required for development solely via intrauterine lactation) [Benoit 2012]; physiological function (critical role(s) of sphingomyelinase and ceramidase during pregnancy and lactation and their downstream effects on adult progeny fitness. The mother provides her offspring with nutrients required for development solely via intrauterine lactation. aSMase1 is regulated and expressed in a pregnancy and milk gland-specific manner) [Benoit 2012]
Expression in Glossina morsitans morsitans: up-regulated (the enzyme expression increases in mother's milk gland during lactation) [Benoit 2012]
Localisation in Glossina morsitans morsitans: immunolocalization and quantitative realtime PCR expression analysis, overview [Benoit 2012]; immunolocalization and quantitative realtime PCR expression analysis, overview. aSMase1 is regulated and expressed in a pregnancy and milk gland-specific manner [Benoit 2012]
Source tissue in Glossina morsitans morsitans: gut (larval) [Benoit 2012]; larva [Benoit 2012]; milk gland [Benoit 2012]
Variants in Glossina morsitans morsitans: enzyme knockdown by siRNA [Benoit 2012]
pH optimum in Glossina morsitans morsitans: the enzyme is activated by the low gut pH [Benoit 2012]; 6-7.8 (assay at) [Benoit 2012]
Names used in Glossina morsitans morsitans: acid smase1 [Benoit 2012]; acid smase2 [Benoit 2012]; acid smase3 [Benoit 2012]; acid smase4 [Benoit 2012]; aSMase1 [Benoit 2012]; SMase [Benoit 2012]; sphingomyelinase [Benoit 2012]

Protein in Trypanosoma brucei: studied in [Young 2010, Dickie 2018]
Natural substrates and products in Trypanosoma brucei: a sphingomyelin + H2O -> a ceramide + choline phosphate [Young 2010]
Substrates and products in Trypanosoma brucei: ceramide 1-phosphate + H2O -> ? [Dickie 2018]; lyso-phosphatidylcholine + H2O -> ? [Dickie 2018]; the enzyme is inactive towards sphingosine 1-phosphate and phosphatidylcholine [Dickie 2018]; sphingomyelin + H2O -> ceramide + phosphocholine (the enzyme is active towards sphingomyelin species with a range of fatty acid chain lengths (C16-C24)) [Dickie 2018]
Metals and ions in Trypanosoma brucei: Mg2+ (required) [Young 2010]
Function in Trypanosoma brucei: malfunction (loss of nSMase activity leads to a Big-Eye-like phenotype, and affect s protein trafficking, as well as VSG trafficking, overview) [Young 2010]; metabolism (the essential neutral sphingomyelinase is involved in the trafficking of the variant surface glycoprotein in the bloodstream form of Trypanosoma brucei) [Young 2010]; physiological function (the neutral sphingomyelinase is essential for growth and survival of the parasite. The formation of ceramide in the endoplasmic reticulum affects post-Golgi sorting and rate of deposition of newly synthesized GPI-anchored variant surface glycoprotein on the cell surface) [Young 2010]
Localisation in Trypanosoma brucei: membrane [Young 2010]
Subunits in Trypanosoma brucei: x * 81000, recombinant GST-tagged nSMase, SDS-PAGE [Young 2010]
Molecular weight in Trypanosoma brucei: 81000 Da (x * 81000, recombinant GST-tagged nSMase, SDS-PAGE) [Young 2010]
Cloning in Trypanosoma brucei: nSMase overexpression as GST-tagged enzyme in Escherichia coli strain C43 (DE3) [Young 2010]; expressed in Escherichia coli BL21/pLysSGold cells [Dickie 2018]
Application in Trypanosoma brucei: drug development (TbnSMase is therefore genetically validated as a drug target against African trypanosomes, and suggests that interfering with the endocytic transport of variant surface glycoprotein is a highly desirable strategy for drug development against African trypanosomasis) [Young 2010]
Names used in Trypanosoma brucei: neutral sphingomyelinase [Young 2010, Dickie 2018]; nSMase [Dickie 2018]

Protein in Plasmodium falciparum: no. 1-CDC [Hanada 2000]
Natural substrates and products in Plasmodium falciparum: sphingomyelin + H2O -> N-acylsphingosine + choline phosphate [Hanada 2000]
Metals and ions in Plasmodium falciparum: Mg2+ (required for activity, half-maximal activation at 1 mM) [Hanada 2000]
Activators (+) in Plasmodium falciparum: cardiolipin (anionic phospholipids required for activity, maximal activation at 1 mM, 21% of activation with phosphatidylserine) [Hanada 2000]; phosphatidic acid (anionic phospholipids required for activity, maximal activation at 1 mM, 33% of activation with phosphatidylserine) [Hanada 2000]; phosphatidylglycerol (anionic phospholipids required for activity, maximal activation at 1 mM, 79% of activation with phosphatidylserine) [Hanada 2000]; phosphatidylinositol (anionic phospholipids required for activity, maximal activation at 1 mM, 53% of activation with phosphatidylserine) [Hanada 2000]; phosphatidylserine (anionic phospholipids required for activity, maximal activation at 1 mM) [Hanada 2000]
Inhibitors (-) in Plasmodium falciparum: scyphostatin (0.005 mM, 50% inhibition, complete inhibition at 0.033 mM) [Hanada 2000]
KM in Plasmodium falciparum: 0.1 mM for sphingomyelin (37°C, pH 7.5) [Hanada 2000]
Localisation in Plasmodium falciparum: membrane [Hanada 2000]
pH optimum in Plasmodium falciparum: 7-8 [Hanada 2000]
pH range in Plasmodium falciparum: 5.5-9 (less than 5% of maximal activity at pH 5.5 and pH 9.0, respectively) [Hanada 2000]
Names used in Plasmodium falciparum: neutral sphingomyelinase [Hanada 2000]; SMase [Hanada 2000]

Protein in Sus scrofa: boar [Vanha-Perttula 1988]; studied in [von Bismarck 2008]
Substrates and products in Sus scrofa: N-methylsphingomyelin + H2O -> ? [Vanha-Perttula 1988]; sphingomyelin + H2O -> N-acylsphingosine + choline phosphate [von Bismarck 2008]
Inhibitors (-) in Sus scrofa: Cu2+ [Vanha-Perttula 1988]; imipramine [von Bismarck 2008]
Source tissue in Sus scrofa: seminal plasma [Vanha-Perttula 1988]; lung [von Bismarck 2008]
pH optimum in Sus scrofa: 4-5 [Vanha-Perttula 1988]
Thermal stability in Sus scrofa: 50 °C (50% suppression) [Vanha-Perttula 1988]
Names used in Sus scrofa: A-SMase [von Bismarck 2008]; acid sphingomyelinase [von Bismarck 2008]

Protein in Leptospira interrogans: sph2 (P59116) (serovar Lai, gene sph2 or LA_1029 encoding isozyme Sph2) [Narayanavari 2012]
Natural substrates and products in Leptospira interrogans: a sphingomyelin + H2O -> a ceramide + phosphocholine (product: a ceramide is an N-acylsphingosine) [Narayanavari 2012]
Metals and ions in Leptospira interrogans: Mg2+ (dependent on, isozyme Sph2 is unique and possesses the Mg2+-binding Glu53 residue in the metal-binding site) [Narayanavari 2012]
Inhibitors (-) in Leptospira interrogans: Ca2+ (inhibits the hemolytic enzyme activity) [Narayanavari 2012]
Function in Leptospira interrogans: evolution (the enzyme belongs to the DNase I superfamily, which contains the exo-endo-phosphatase domain, the domain lacks only in isozyme Sph4, all isozymes lack the beta-hairpin loop, the organism encodes genes Sph1, Sph2, Sph3, Sph4 and SphH, structure comparisons, overview) [Narayanavari 2012]; isozyme Sph2 structure homology modeling, the isozyme Sph2 is unique and possesses the Mg2+-binding Glu53 residue in the metal-binding site and two His residues, His151 and His286, in the catalytic site [Narayanavari 2012]; physiological function (the recombinant isozyme Sph2 performs the Mg2+ -dependent hemolysis of erythrocytes) [Narayanavari 2012]
Cloning in Leptospira interrogans: gene sph2, DNA and amino acid sequence determination and analysis, subcloning in Escherichia coli strains DH5alpha, recombinant expression in Escherichia coli strain BL21(DE3) in inclusion bodies [Narayanavari 2012]
Purification in Leptospira interrogans: recombinant solubilized enzyme from Escherichia coli strain BL21(DE3) inclusion bodies by immunoaffinity chromatography [Narayanavari 2012]
Renaturation in Leptospira interrogans: recombinant enzyme from Escherichia coli strain BL21(DE3) inclusion bodies is solubilized by 8 M urea [Narayanavari 2012]
Names used in Leptospira interrogans: Mg++-dependent sphingomyelinase [Narayanavari 2012]; Sph2 [Narayanavari 2012]

Protein in Oryctolagus cuniculus: studied in [Gosh 1998]
Substrates and products in Oryctolagus cuniculus: sphingomyelin + H2O -> N-acylsphingosine + choline phosphate [Gosh 1998]
Metals and ions in Oryctolagus cuniculus: Li+ [Gosh 1998]; Mg2+ (activates the 92000 Da isoform but not the 53000 Da one) [Gosh 1998]
Inhibitors (-) in Oryctolagus cuniculus: Cu2+ [Gosh 1998]
Localisation in Oryctolagus cuniculus: T-tubule (majority in junctional transverse tubules) [Gosh 1998]
Source tissue in Oryctolagus cuniculus: skeletal muscle [Gosh 1998]
Subunits in Oryctolagus cuniculus: dimer (1 * 92000 + 1 * 53000, Western blotting analysis and activity gel analysis) [Gosh 1998]
Molecular weight in Oryctolagus cuniculus: 53000 Da (1 * 92000 + 1 * 53000, Western blotting analysis and activity gel analysis) [Gosh 1998]; 92000 Da (1 * 92000 + 1 * 53000, Western blotting analysis and activity gel analysis) [Gosh 1998]

Protein in Schistosoma haematobium / Schistosoma mansoni: studied in [Tallima 2011]
Metals and ions in Schistosoma haematobium / Schistosoma mansoni: Mg2+ (dependent on) [Tallima 2011]
Inhibitors (-) in Schistosoma haematobium / Schistosoma mansoni: GW4869 [Tallima 2011]
Function in Schistosoma haematobium / Schistosoma mansoni: comparison of in vivo activity of nSMase in Schistosoma mansoni with the activity in Schistosoma haematobium, overview [Tallima 2011]; physiological function (the enzyme controls hydrolysis of surface membrane sphingomyelin molecules, thus allowing nutrients, but not host antibodies, to access proteins at the host-parasite interface) [Tallima 2011]
Source tissue in Schistosoma haematobium / Schistosoma mansoni: gut [Tallima 2011]; integument [Tallima 2011]; immunolocalization study of Mg2+-dependent neutral sphingomyelinase, overview [Tallima 2011]
Names used in Schistosoma haematobium / Schistosoma mansoni: neutral sphingomyelinase [Tallima 2011]; nSMase [Tallima 2011]

Protein in Saccharomyces cerevisiae: studied in [Ella 1997]
Substrates and products in Saccharomyces cerevisiae: sphingomyelin + H2O -> N-acylsphingosine + choline phosphate [Ella 1997]
Metals and ions in Saccharomyces cerevisiae: Mg2+ [Ella 1997]; Mn2+ [Ella 1997]; Zn2+ [Ella 1997]
Inhibitors (-) in Saccharomyces cerevisiae: phytosphingosine [Ella 1997]; sphingosine [Ella 1997]; Triton X-100 [Ella 1997]
Localisation in Saccharomyces cerevisiae: membrane [Ella 1997]

Protein in Loxosceles laeta: recombinant [Zela 2004]
Source tissue in Loxosceles laeta: venom [Zela 2004]
Subunits in Loxosceles laeta: x * 33000, SDS-PAGE [Zela 2004]
Molecular weight in Loxosceles laeta: 33000 Da (x * 33000, SDS-PAGE) [Zela 2004]
Crystal structure in Loxosceles laeta: hanging-drop vapour-diffusion method, single crystals with dimensions 0.2 * 0.2 * 0.4 mm are obtained, diffraction data are collected to 1.8 A under cryogenic conditions, space group P6 with unit-cell parameters a = b = 140.6 A, c = 113.6 A [Zela 2004]
Names used in Loxosceles laeta: SMase I [Zela 2004]

Protein in Streptomyces griseocarneus NBRC13471: smc (A6P7M9) [Sugimori 2009]
Substrates and products in Streptomyces griseocarneus NBRC13471: 1,2-di [(cis)-9-octadecenoyl]-sn-glycero-3-phospho-(1-rac-glycerol) + H2O -> ? (2.11% activity compared to sphingomyelin) [Sugimori 2009]; 1,2-di(cis-9-octadecenoyl)-sn-glycerol-3-phosphate + H2O -> ? (9.04% activity compared to sphingomyelin) [Sugimori 2009]; 1,2-dioleoyl-sn-glycero-3-phospho-L-serine + H2O -> ? (4.93% activity compared to sphingomyelin) [Sugimori 2009]; no activity towards 1,2-dioleoyl-sn-glycero-3-phosphoethanolamine [Sugimori 2009]; sphingomyelin + H2O -> N-acylsphingosine + choline phosphate (100% activity) [Sugimori 2009]

Protein in Kionochaeta sp.: studied in [Larsen 2016]
Substrates and products in Kionochaeta sp.: 4-(4-nitrophenoxy)-2-hydroxy-butyl-1-phosphorylcholine + H2O -> ? [Larsen 2016]
KM in Kionochaeta sp.: 12.6 mM for 4-(4-nitrophenoxy)-2-hydroxy-butyl-1-phosphorylcholine (at pH 7.0 and 40°C) [Larsen 2016]
kcat/KM in Kionochaeta sp.: 0.0103 mM-1 s-1 for 4-(4-nitrophenoxy)-2-hydroxy-butyl-1-phosphorylcholine (at pH 7.0 and 40°C) [Larsen 2016]
Specific activity in Kionochaeta sp.: 0.13 µmol/min/mg (with 4-(4-nitrophenoxy)-2-hydroxy-butyl-1-phosphorylcholine as substrate, at pH 7.0 and 40°C) [Larsen 2016]
Names used in Kionochaeta sp.: sphingomyelinase [Larsen 2016]

Protein in Rasamsonia emersonii: studied in [Larsen 2016]
Substrates and products in Rasamsonia emersonii: 4-(4-nitrophenoxy)-2-hydroxy-butyl-1-phosphorylcholine + H2O -> ? [Larsen 2016]
KM in Rasamsonia emersonii: 39.6 mM for 4-(4-nitrophenoxy)-2-hydroxy-butyl-1-phosphorylcholine (at pH 7.0 and 40°C) [Larsen 2016]
kcat/KM in Rasamsonia emersonii: 0.0033 mM-1 s-1 for 4-(4-nitrophenoxy)-2-hydroxy-butyl-1-phosphorylcholine (at pH 7.0 and 40°C) [Larsen 2016]
Specific activity in Rasamsonia emersonii: 0.13 µmol/min/mg (with 4-(4-nitrophenoxy)-2-hydroxy-butyl-1-phosphorylcholine as substrate, at pH 7.0 and 40°C) [Larsen 2016]
Names used in Rasamsonia emersonii: sphingomyelinase [Larsen 2016]

Protein in Bacillus cereus nSMase: sph (P09599) (nSMase) [Clarke 2006a]
Natural substrates and products in Bacillus cereus nSMase: cytotoxic action of bacterial SMases by their hemolytic activity to human erythrocytes, occuring through hydrolysis of the erythrocyte cell surface sphingomyelin, the hemolytic activity of bacterial SMases is increased by cooperative and synergistic interactions among virulence factors secreted by the same bacteria, cytotoxic mechanism, overview [Clarke 2006a]; sphingomyelin + H2O -> N-acylsphingosine + choline phosphate (neutral sphingomyelinases are considered major candidates for mediating the stress-induced production of ceramide, regulation, physiological, and pathological roles of these proteins, overview) [Clarke 2006a]
Substrates and products in Bacillus cereus nSMase: sphingomyelin + H2O -> N-acylsphingosine + choline phosphate (residues Glu53, Asp126, Asp295, and His296 are critical for Mg2+ binding and catalytic activity) [Clarke 2006a]

Protein in Helicobacter pylori nSMase: nSMase [Clarke 2006a]
Natural substrates and products in Helicobacter pylori nSMase: cytotoxic action of bacterial SMases by their hemolytic activity to human erythrocytes, occuring through hydrolysis of the erythrocyte cell surface sphingomyelin, the hemolytic activity of bacterial SMases is increased by cooperative and synergistic interactions among virulence factors secreted by the same bacteria, cytotoxic mechanism, overview [Clarke 2006a]; sphingomyelin + H2O -> N-acylsphingosine + choline phosphate (neutral sphingomyelinases are considered major candidates for mediating the stress-induced production of ceramide, regulation, physiological, and pathological roles of these proteins, overview) [Clarke 2006a]
Substrates and products in Helicobacter pylori nSMase: sphingomyelin + H2O -> N-acylsphingosine + choline phosphate [Clarke 2006a]

Protein in Listeria ivanovii nSMase: smcL (Q9RLV9) (nSMase) [Clarke 2006a]
Natural substrates and products in Listeria ivanovii nSMase: cytotoxic action of bacterial SMases by their hemolytic activity to human erythrocytes, occuring through hydrolysis of the erythrocyte cell surface sphingomyelin, the hemolytic activity of bacterial SMases is increased by cooperative and synergistic interactions among virulence factors secreted by the same bacteria, cytotoxic mechanism, overview [Clarke 2006a]; sphingomyelin + H2O -> N-acylsphingosine + choline phosphate (neutral sphingomyelinases are considered major candidates for mediating the stress-induced production of ceramide, regulation, physiological, and pathological roles of these proteins, overview) [Clarke 2006a]
Substrates and products in Listeria ivanovii nSMase: sphingomyelin + H2O -> N-acylsphingosine + choline phosphate [Clarke 2006a]

Protein in Equus caballus: studied in [Spence 1989]
Source tissue in Equus caballus: serum [Spence 1989]
Storage in Equus caballus: -20°C, up to 1 year [Spence 1989]

Protein in Bacillus cereus IAM1029: studied in [Oda 2012, Oda 2013]
Natural substrates and products in Bacillus cereus IAM1029: a sphingomyelin + H2O -> a ceramide + phosphocholine (product: a ceramide is an N-acylsphingosine) [Oda 2012, Oda 2013]
Substrates and products in Bacillus cereus IAM1029: the enzyme's beta-hairpin site directly binds to gangliosides, especially ganglioside GM3, i,e, NeuAca2-3Galbeta1-4Glcbeta1-1ceramide through a carbohydrate moiety. Binding response of the enzyme to liposomes containing GM3 is about 15fold higher than that to liposomes lacking GM3. Residues Trp-284 and Phe-285 in the beta-hairpin play an important role in the interaction with GM3 [Oda 2013]

Protein in Streptomyces sp. A9107: I4DXK5 [Sogabe 2012]
Natural substrates and products in Streptomyces sp. A9107: a sphingomyelin + H2O -> a ceramide + phosphocholine (product: a ceramide is an N-acylsphingosine) [Sogabe 2012]
Substrates and products in Streptomyces sp. A9107: substrate specificity, the enzyme is highly sphingomyelin-specific, it may not have sphingomyelinase D activity, because it does not hydrolyze the ester linkage between ceramide phosphate and choline. Of the phospholipids tested, the enzyme hydrolyzes only the ester linkage between ceramide and phosphocholine and has no activity toward phosphatidylcholine, lysophosphatidylcholine, phosphatidylethanolamine, lysophosphatidylethanolamine and phosphatidylinositol [Sogabe 2012]

Protein in Plasmodium falciparum Honduras 1: no. 1-CDC [Hanada 2000]
Natural substrates and products in Plasmodium falciparum Honduras 1: sphingomyelin + H2O -> N-acylsphingosine + choline phosphate [Hanada 2000]

Protein in Rattus norvegicus Fischer 344: studied in [Crivello 2005]
Natural substrates and products in Rattus norvegicus Fischer 344: key enzyme of sphingolipid metabolism and sphingolipid-induced signaling. The enzyme is a contributor to the increased stress and inflammatory sensitivity amoung the brain regions with age [Crivello 2005]

Protein in Clostridium perfringens 8-6: studied in [Urbina 2011]
Natural substrates and products in Clostridium perfringens 8-6: a sphingomyelin + H2O -> a ceramide + choline phosphate [Urbina 2011]

Protein in Leptospira interrogans 56601: sph2 (P59116) (serovar Lai, gene sph2 or LA_1029 encoding isozyme Sph2) [Narayanavari 2012]
Natural substrates and products in Leptospira interrogans 56601: a sphingomyelin + H2O -> a ceramide + phosphocholine (product: a ceramide is an N-acylsphingosine) [Narayanavari 2012]

Protein in Mus musculus C57/BL6J / Rattus norvegicus Sprague-Dawley: studied in [Osawa 2011]

Post-translational modification in T], where X is any amino acid except proline). Notably, two of these motifs (N222 and N356) are perfectly aligned with the functionally important N395 and N520 N-linked sites of aSMase: glycoprotein (aSMase is an N-glycoprotein bearing 5 discrete asparagine-linked glycans with glycosylation of N395 and N520 being critical for normal secretion and function. SMPDL3A contains 7 potential N-linked glycosylation motifs (defined by the pattern NX[S) [Traini 2014]

Post-translational modification in unnamed organism: Homo sapiens [Traini 2014]

References:
[Spence 1989] Spence, M.W.; Byers, D.M.; Palmer, F.B.St.C.; Cook, H.W. A new Zn2+-stimulated sphingomyelinase in fetal bovine serum (1989), J. Biol. Chem., 264, 5358-5363.
[Vanha-Perttula 1988] Vanha-Perttula, T. Sphingomyelinases in human, bovine and porcine seminal plasma (1988), FEBS Lett., 233, 263-267.
[Ella 1997] Ella, K.M.; Qi, C.; Dolan, J.W.; Thompson, R.P.; Meier, K.E. Characterization of a sphingomyelinase activity in Saccharomyces cerevisiae (1997), Arch. Biochem. Biophys., 340, 101-110.
[Gosh 1998] Gosh, N.; Sabbadini, R.; Chatterjee, S. Identification, partial purification, and localization of a neutral sphingomyelinase in rabbit skeletal muscle: neutral sphingomyelinase in skeletal muscle (1998), Mol. Cell. Biochem., 189, 161-168.
[Hanada 2000] Hanada, K.; Mitamura, T.; Fukasawa, M.; Magistrado, P.A.; Horii, T.; Nishijima, M. Neutral sphingomyelinase activity dependent on Mg2+ and anionic phospholipids in the intraerythrocytic malaria parasite Plasmodium falciparum (2000), Biochem. J., 346, 671-677.
[Zela 2004] Zela, S.P.; Fernandes Pedrosa, M.F.; Murakami, M.T.; de Andrade, S.A.; Arni, R.K.; Tambourgi, D.V. Crystallization and preliminary crystallographic analysis of SMase I, a sphingomyelinase from Loxosceles laeta spider venom (2004), Acta Crystallogr. Sect. D, 60, 1112-1114.
[Crivello 2005] Crivello, N.A.; Rosenberg, I.H.; Dallal, G.E.; Bielinski, D.; Joseph, J.A. Age-related changes in neutral sphingomyelin-specific phospholipase C activity in striatum, hippocampus, and frontal cortex: implication for sensitivity to stress and inflammation (2005), Neurochem. Int., 47, 573-579.
[Clarke 2006a] Clarke, C.J.; Snook, C.F.; Tani, M.; Matmati, N.; Marchesini, N.; Hannun, Y.A. The extended family of neutral sphingomyelinases (2006), Biochemistry, 45, 11247-11256.
[von Bismarck 2008] von Bismarck, P.; Wistaedt, C.F.; Klemm, K.; Winoto-Morbach, S.; Uhlig, U.; Schuetze, S.; Adam, D.; Lachmann, B.; Uhlig, S.; Krause, M.F. Improved pulmonary function by acid sphingomyelinase inhibition in a newborn piglet lavage model (2008), Am. J. Respir. Crit. Care Med., 177, 1233-1241.
[Sugimori 2009] Sugimori, D. Purification, characterization, and gene cloning of sphingomyelinase C from Streptomyces griseocarneus NBRC13471 (2009), J. Biosci. Bioeng., 108, 293-298.
[Urbina 2011] Urbina, P.; Collado, M.I.; Alonso, A.; Goni, F.M.; Flores-Diaz, M.; Alape-Giron, A.; Ruysschaert, J.M.; Lensink, M.F. Unexpected wide substrate specificity of C. perfringens alpha-toxin phospholipase C (2011), Biochim. Biophys. Acta, 1808, 2618-2627.
[Osawa 2011] Osawa, Y.; Seki, E.; Kodama, Y.; Suetsugu, A.; Miura, K.; Adachi, M.; Ito, H.; Shiratori, Y.; Banno, Y.; Olefsky, J.M.; Nagaki, M.; Moriwaki, H.; Brenner, D.A.; Seishima, M. Acid sphingomyelinase regulates glucose and lipid metabolism in hepatocytes through AKT activation and AMP-activated protein kinase suppression (2011), FASEB J., 25, 1133-1144.
[Tallima 2011] Tallima, H.; Al-Halbosiy, M.F.; El Ridi, R. Enzymatic activity and immunolocalization of Schistosoma mansoni and Schistosoma haematobium neutral sphingomyelinase (2011), Mol. Biochem. Parasitol., 178, 23-28.
[Young 2010] Young, S.A.; Smith, T.K. The essential neutral sphingomyelinase is involved in the trafficking of the variant surface glycoprotein in the bloodstream form of Trypanosoma brucei (2010), Mol. Microbiol., 76, 1461-1482.
[Oda 2012] Oda, M.; Takahashi, M.; Tsuge, H.; Nagahama, M.; Sakurai, J. Role of side-edge site of sphingomyelinase from Bacillus cereus (2012), Biochem. Biophys. Res. Commun., 422, 128-132.
[Oda 2013] Oda, M.; Fujita, A.; Okui, K.; Miyamoto, K.; Shibutani, M.; Takagishi, T.; Nagahama, M. Bacillus cereus sphingomyelinase recognizes ganglioside GM3 (2013), Biochem. Biophys. Res. Commun., 431, 164-168.
[Benoit 2012] Benoit, J.B.; Attardo, G.M.; Michalkova, V.; Takac, P.; Bohova, J.; Aksoy, S. Sphingomyelinase activity in mothers milk is essential for juvenile development: a case from lactating tsetse flies (2012), Biol. Reprod., 87, 17, 1-17,10.
[Traini 2014] Traini, M.; Quinn, C.M.; Sandoval, C.; Johansson, E.; Schroder, K.; Kockx, M.; Meikle, P.J.; Jessup, W.; Kritharides, L. Sphingomyelin phosphodiesterase-like 3A (SMPDL3A) is a novel nucleotide phosphodiesterase regulated by cholesterol in human macrophages (2014), J. Biol. Chem., 289, 32895-32913.
[Sogabe 2012] Sogabe, T.; Ota, H.; Iwasaki, M.; Sakasegawa, S.; Tamura, T. Sphingomyelinase C from Streptomyces sp. A9107: unusual primary structure for bacterial sphingomyelinase C (2012), J. Biosci. Bioeng., 114, 398-401.
[Narayanavari 2012] Narayanavari, S.A.; Kishore, N.M.; Sritharan, M. Structural analysis of the Leptospiral sphingomyelinases: in silico and experimental evaluation of Sph2 as an Mg++-dependent sphingomyelinase (2012), J. Mol. Microbiol. Biotechnol., 22, 24-34.
[Larsen 2016] Larsen, K.L.; Andersen, R.J.; Brask, J. Synthesis of substrates for periodate-coupled assay of phospholipases C and sphingomyelinases (2016), Enzyme Microb. Technol., 91, 66-71 .
[Dickie 2018] Dickie, E.A.; Young, S.A.; Smith, T.K. Substrate specificity of the neutral sphingomyelinase from Trypanosoma brucei (2018), Parasitology, 146, 604-616 .